A mathematical model (Bordetella pertussis; Homo sapiens)

Compartments: environment (size 1)

Species
- N: initial 1. total target population size
- S: initial 0.0588235
- I1: initial 0.00176967
- I2: initial 1e-06
- R1: initial 0.439407
- R2: initial 0
- V: initial 0.9
- Iv2: initial 0.5
- J2: initial 0
- J1: initial 0
- R: initial 0

Reactions
1. Birth S (unvaccinated): (nothing) => S
   modifier: N
   rate = mu * (1 - p) * N
   GO:0007567
2. Birth V (vaccinated): (nothing) => V
   modifier: N (raises the rate)
   rate = mu * p * N
   GO:0007567
3. Death in S: S => (nothing)
   rate = mu * S
   GO:0016265
4. Death in V: V => (nothing)
   rate = mu * V
   GO:0016265
5. Death in I1: I1 => (nothing)
   rate = mu * I1
   GO:0016265
6. Death in I2: I2 => (nothing)
   rate = mu * I2
   GO:0016265
7. Death in Iv2: Iv2 => (nothing)
   rate = mu * Iv2
   GO:0016265
8. Death in R1: R1 => (nothing)
   rate = mu * R1
   GO:0016265
9. Death in R2: R2 => (nothing)
   rate = mu * R2
   GO:0016265
10. Death in J1: J1 => (nothing)
   rate = mu * J1
   GO:0016265
11. Death in J2: J2 => (nothing)
   rate = mu * J2
   GO:0016265
12. Death in Rp: R => (nothing)
   rate = mu * R
   GO:0016265
13. Primary Infection with strain 1: S => I1
   modifiers: J1 (raises the rate), N (lowers the rate)
   rate = beta * S * (I1 + J1) / N
14. Primary Infection with strain 2: S => I2
   modifiers: J2 (raises the rate), N (lowers the rate), Iv2 (raises the rate)
   rate = beta * S * (I2 + J2 + Iv2) / N
15. Primary Infection of V with strain 2: V => Iv2
   modifiers: J2 (raises the rate), N (lowers the rate), I2 (raises the rate)
   rate = beta * (1 - tau) * V * (I2 + J2 + Iv2) / N
16. Recovery (I1): I1 => R1
   rate = gamma * I1
17. Recovery (I2): I2 => R2
   rate = gamma * I2
18. Secondary Infection with strain 1: R2 => J1
   modifiers: N (lowers the rate), I1 (raises the rate)
   rate = beta * (1 - theta) * R2 * (I1 + J1) / N
19. Secondary Infection with strain 2: R1 => J2
   modifiers: N (lowers the rate), I2 (raises the rate), Iv2 (raises the rate)
   rate = beta * (1 - theta) * R1 * (I2 + J2 + Iv2) / N
20. Recovery (J1): J1 => R
   rate = gamma / (1 - nu) * J1
21. Recovery (J2): J2 => R
   rate = gamma / (1 - nu) * J2
22. Recovery (Iv2): Iv2 => R
   rate = gamma / (1 - eta) * Iv2
23. Loss of Immunity (R1): R1 => S
   rate = sigma * R1
24. Loss of Immunity (R2): R2 => S
   rate = sigma * R2
25. Loss of Immunity (Rp): R => S
   rate = sigma * R
26. Loss of Immunity (V): V => S
   rate = sigmaV * V

Rules and equations
- mu = 1 / l_e
- beta = R0 * (gamma + mu)
- gamma = 365 / tInf
- sigma = 1 / tImm
- sigmaV = 1 / tImm_V
- strain1_frac = (I1 + J1) / N
- strain2_frac = (I2 + J2 + Iv2) / N
- S_frac = S / N
- V_frac = V / N
- R_1_frac = (R1 + R) / N
- R_2_frac = (R2 + R) / N
- R_frac = R / N

Parameters
l_e (life expectancy) = 50 years; R0 = 17; p = 1; tau = 0.7; theta = 0.5; nu = 0.5; eta = 0.5; tInf (infectious period (d)) = 21 days; tImm (immune period (yr)) = 20 years; tImm_V (vaccine immune period (yr)) = 50 years

This is Restif2007_Vaccination_Invasion (BioModels BIOMD0000000294).

Organism: Bordetella pertussis; Homo sapiens
Publication: PMID 17210532
Annotated as: GO:0035635, GO:0009814, DOID:1116

This is the model described in the article:
Vaccination and the dynamics of immune evasion.
Restif O, Grenfell BT. J R Soc Interface. 2007 Feb 22;4(12):143-53. PMID:17210532, doi:10.1098/rsif.2006.0167;
Abstract:
Vaccines exert strong selective pressures on pathogens, favouring the spread of antigenic variants. We propose a simple mathematical model to investigate the dynamics of a novel pathogenic strain that emerges in a population where a previous strain is maintained at low endemic level by a vaccine. We compare three methods to assess the ability of the novel strain to invade and persist: algebraic rate of invasion; deterministic dynamics; and stochastic dynamics. These three techniques provide complementary predictions on the fate of the system. In particular, we emphasize the importance of stochastic simulations, which account for the possibility of extinctions of either strain. More specifically, our model suggests that the probability of persistence of an invasive strain (i) can be minimized for intermediate levels of vaccine cross-protection (i.e. immune protection against the novel strain) and (ii) is lower if cross-immunity acts through a reduced infectious period rather than through reduced susceptibility.
This version of the model can be used for both the stochastic and the deterministic simulations described in the article. For deterministic interpretations with infinite population sizes, set the population size N = 1. The model does reproduces the deterministic time course. The initial values are set to the steady state values for a latent infection with strain 1 with an invading infection of strain 2 (I2=1e-06), 100 percent vaccination with a susceptibility reduction τ=0.7 at birth (p=1), and all other parameters as in figure 3 of the publication.
To be compatible with older software tools, the english letter names instead of the greek symbols were used for parameter names:
parameter symbol name
transmission rate β beta
recovery rate γ gamma
birth/death rate μ mu
rate of loss of natural immunity σ sigma
rate of loss of vaccine immunity σv
sigmaV
reduction of susceptibility by primary infection θ theta
reduction of infection period by primary infection ν nu
reduction of susceptibility by vaccination τ tau
reduction of infection period by vaccination η eta
Originally created by libAntimony v1.4 (using libSBML 3.4.1)